Pathway figure: Formation and function of novel regulatory apocarotenoids
Paper: Apocarotenoids Involved in Plant Development and Stress Response. Abrar Felemban, et al. Front Plant Sci. 2019;10:1168. PMC6777418, F5

Caption: Formation and function of novel regulatory apocarotenoids. (A) β-Cyclocitral can be produced through cleavage of all-trans-β-carotene at the (C7′–C8′) double bound, which is catalyzed by CtCCD4b or 1O2 attack. Very recently, it was also shown that lipoxygenases, e.g. the tomato TomLoxC and the Arabidopsis LOX, can mediate the formation of this volatile, which acts as a growth regulator of roots and is involved in high light acclimation. (B) Anchorene, which can be formed by cleaving the (C11–C12) and (C11′–C12′) double bounds in all carotenoids downstream ζ-carotene in the carotenoid pathway, stimulates ANRs formation in Arabidopsis seedlings. (C) The recently discovered zaxinone is synthesized from all-trans-zeaxanthin (or all-trans-lutein) via the intermediate apo-10′-zeaxanthinal (not shown). The latter is the substrate of Zaxinone synthase (ZAS) that mediates the cleavage of the (C13–C14) double bond. Zaxinone is required for normal rice growth and development and is a negative regulator of SL biosynthesis. Created with ‘Biorender’.
